Kinetic measurements of one enzymatic reaction
Escherichia coli: UDP-N-acetylglucosamine diphosphorylase (EC 2.7.7.23), glmU (P0ACC7). Source: Crystal structure of the bifunctional N-acetylglucosamine 1-phosphate uridyltransferase from Escherichia coli: a paradigm for the related pyrophosphorylase superfamily (PMID 10428949).
  forward direction; recombinant; pH 8.2, 37 °C; concentration(N-Acetyl-alpha-D-glucosamine 1-phosphate) 0.0002 M, concentration(UTP) 0.002 M, Km(UTP) 0.0001 M, kcat 350 s^-1, concentration(unknown compound) 0.0001 to 0.001 mg/ml
  forward direction; recombinant; pH 8.2, 37 °C; concentration(UTP) 0.002 M, concentration(unknown compound) 0.0001 to 0.001 mg/ml, Km(UTP) 0.0001 M, kcat 330 s^-1, concentration(N-Acetyl-alpha-D-glucosamine 1-phosphate) 0.0002 M
  forward direction

Reaction: UTP + N-Acetyl-alpha-D-glucosamine 1-phosphate <-> Diphosphate + UDP-N-acetyl-D-glucosamine (SABIO-RK)
Pathways: Amino sugar and nucleotide sugar metabolism; Biosynthesis of nucleotide sugars; Metabolic pathways; O-Antigen nucleotide sugar biosynthesis
KEGG Reaction: R00416
MetaNetX Reaction: MNXR106519
Rhea Reaction: 13512
MetaCyc Reaction: NAG1P-URIDYLTRANS-RXN